Automatic matches of the figure's words to Homo sapiens gene names (unchecked): HSF1, ATF4, BNIP3, ATF5, CUL1, SKP1, FBXL4, DNAJA1, DELE1, EIF2A

Caption: Overview of the different stress responses that are activated by mitochondrial damage. Under conditions of physiological stress, bulk mitophagy is slowed down by inhibiting BNIP3/NIX-mediated mitophagy. In this scenario, PPTC7 accumulates on the outer mitochondrial membrane, where it forms a complex with FBXL4 and NIX. This complex acts as a scaffold to promote the ubiquitination of BNIP3/NIX by the Skp1-Cul1-F-box–FBXL4 complex. Preventing the degradation of mitochondria helps control mitochondrial mass. In parallel, the DELE1-HRI integrated stress response reduces stress by slowing down translation and thus reducing mitochondrial biogenesis. DELE1 localizes to the cytosol, where it activates the kinase HRI, which then phosphorylates eIF2α. This will slow cytosolic translation, serving as an initial attempt to alleviate mitochondrial stress. If damage persists, specific genes will be upregulated, needed for cellular repair (ATF4 and CHOP). In parallel, the mitochondrial unfolded protein response (UPRmt) will be activated, triggering the upregulation of UPRmt genes (HSF1, ATF5), which cause increased expression of mitochondrial chaperones and proteases. If damage becomes too severe and persists, the mitochondria will undergo mitophagy, primarily via the PINK1–Parkin pathway. Similar to DELE1 and PPTC7, PINK1 also accumulates on damaged mitochondria, where it helps recruit Parkin to initiate mitophagy. The PINK1–Parkin pathway can also remove damaged mitochondria through the formation of mitochondrial-derived vesicles and it is speculated they first remove damage through mitochondrial-derived vesicles before using mitophagy. The DELE1–HRI pathway can stimulate mitophagy as well, but the exact time and mechanism it does so remains unclear, perhaps it does so in parallel to PINK1-Parkin mitophagy. eIF, eukaryotic translation initiation factor; PINK1, PTEN-induced kinase 1
Paper: Stressful situations: Molecular insights on mitochondrial quality control pathways. Sabrina Romanelli, et al. J Biol Chem. 2025 Aug;301(8). PMC12355513, F4
Pathway figure: Different stress responses that are activated by mitochondrial damage
